AQP6
Class: ion channel
Family: Aquaporins
Genes: human AQP6; mouse Aqp6; rat Aqp6

Ligands:
1. Hg2+ (activator, non-selective; human)